7,8-dihydroneopterin triphosphate biosynthesis in Rickettsia conorii (strain ATCC VR-613 / Malish 7)

Class: Cofactor biosynthesis

Sub-pathway: 7,8-dihydroneopterin triphosphate from GTP
Step 1 of 1: GTP cyclohydrolase 1, gene folE (RC0527), UniProt Q92I93, EC 3.5.4.16
  GTP + H2O = 7,8-dihydroneopterin 3'-triphosphate + formate + H(+) [RHEA:17473]
  Evidence for the pathway: by sequence model
